formaldehyde oxidation III (mycothiol-dependent)

3 reactions in ModelSEED biochemistry, ordered through shared intermediates.

1. S-(hydroxymethyl)mycothiol:NAD+ oxidoreductase (rxn15991): NAD + S-(Hydroxymethyl)mycothiol <=> NADH + H+ + S-Formylmycothiol. EC 1.1.1.306; dG'0 2.8 +/- 0.7 kcal/mol (eQuilibrator)
2. RXN1G-129.c (rxn26555): H2O + S-Formylmycothiol => Formate + H+ + Mycothiol. dG'0 -9.9 +/- 0.6 kcal/mol (eQuilibrator)
3. RXN-6581.c (rxn24178): Formaldehyde + Mycothiol => S-(Hydroxymethyl)mycothiol. dG'0 -2.7 +/- 0.6 kcal/mol (eQuilibrator)

Classes: Formaldehyde Oxidation; Alcohol Degradation; C1 Compound Utilization and Assimilation; Detoxification; Degradation/Utilization/Assimilation

Contained in: methanol oxidation to carbon dioxide